iSFV_1184: Glycine and Serine Metabolism
Organism: Shigella flexneri 5 str. 8401
14 reactions and 14 genes.

1. D-serine dehydrogenase (DSERDHr)
   NADP+ + D-Serine ⇌ 2-Aminomalonate semialdehyde + H+ + NADPH  (cytosol)
   Genes: ydfG [SFV_1551]

2. L-serine dehydrogenase (LSERDHr), EC 1.1.1.276
   NADP+ + L-Serine ⇌ 2-Aminomalonate semialdehyde + H+ + NADPH  (cytosol)
   Genes: ydfG [SFV_1551]

3. Glycerate kinase (GLYCK2), EC 2.7.1.31, 2.7.1.165
   ATP + (R)-Glycerate → D-Glycerate 2-phosphate + ADP + H+  (cytosol)
   Genes: yhaD [SFV_3164]

4. N-methyltryptophan oxidase (MTRPOX), EC 1.5.3.2
   N-Methyltryptophan + H2O + O2 → Formaldehyde + Hydrogen peroxide + L-Tryptophan  (cytosol)
   Genes: solA [SFV_1082]

5. Phosphoglycerate dehydrogenase (PGCD), EC 1.1.1.95
   3-Phospho-D-glycerate + NAD+ → 3-Phosphohydroxypyruvate + H+ + NADH  (cytosol)
   Genes: serA [SFV_2960]

6. Phosphoserine transaminase (PSERT), EC 2.6.1.52
   3-Phosphohydroxypyruvate + L-Glutamate → 2-Oxoglutarate + O-Phospho-L-serine  (cytosol)
   Genes: serC [SFV_0907]

7. Phosphoserine phosphatase (L-serine) (PSP_L), EC 3.1.3.3
   H2O + O-Phospho-L-serine → Phosphate + L-Serine  (cytosol)
   Genes: serB [SFV_4422]

8. Glycine hydroxymethyltransferase, reversible (GHMT2r), EC 2.1.2.1
   L-Serine + 5,6,7,8-Tetrahydrofolate ⇌ Glycine + H2O + 5,10-Methylenetetrahydrofolate  (cytosol)
   Genes: glyA [SFV_2599]

9. Glycine C-acetyltransferase (GLYAT), EC 2.3.1.29, 2.3.1.37
   Acetyl-CoA + Glycine ⇌ L-2-Amino-3-oxobutanoate + CoA  (cytosol)
   Genes: kbl [SFV_3911]

10. L-serine deaminase (SERD_L), EC 4.3.1.15, 4.3.1.19, 4.3.1.17
   L-Serine → Ammonium + Pyruvate  (cytosol)
   Genes: sdaB [SFV_2876] or sdaA [SFV_1415] or sdaA [SFV_1415] or tnaA [SFV_3805]

11. Phospho-L-serine phosphatase (periplasmic) (PSP_Lpp), EC 3.1.3.3
   H2O + O-Phospho-L-serine → Phosphate + L-Serine  (periplasm)
   Genes: aphA [SFV_4158]

12. L-threonine dehydrogenase (THRD), EC 1.1.1.103
   NAD+ + L-Threonine → L-2-Amino-3-oxobutanoate + H+ + NADH  (cytosol)
   Genes: tdh [SFV_3912]

13. Sarcosine oxidase (SARCOX), EC 1.5.3.1
   H2O + O2 + Sarcosine → Formaldehyde + Glycine + Hydrogen peroxide  (cytosol)
   Genes: solA [SFV_1082]

14. D-serine deaminase (SERD_D), EC 4.3.1.18
   D-Serine → Ammonium + Pyruvate  (cytosol)
   Genes: dsdA [SFV_2425]